MNXR178072: Lipoyl(octanoyl) transferase

Reaction: Protein-N-6-octanoyl-lysines (MNXM680864) + ACP (MNXM740696) = Octanoyl-ACP (MNXM728540) + OCTANOYL-ACP (MNXM728541) + General-Protein-Substrates (MNXM733325)
Not balanced or not checked.
Compounds:
- Protein-N-6-octanoyl-lysines (MNXM680864; seedM:cpd29547)
- ACP (MNXM740696; seedM:cpd11493)
- Octanoyl-ACP (MNXM728540; seedM:cpd11470)
- OCTANOYL-ACP (MNXM728541; seedM:cpd29428)
- General-Protein-Substrates (MNXM733325; seedM:cpd27149), C4H5N2O3*4, charge 1, SMILES [*][NH2+][C@@H]([*])C(=O)N[C@@H]([*])C(=O)O[*]
EC numbers: 2.3.1.181 (lipoyl(octanoyl) transferase)

The same reaction in each source database:
- ModelSEED rxn27507 (Lipoyl(octanoyl) transferase; 2.3.1.181-RXN.c): Octanoyl-ACP + General-Protein-Substrates + OCTANOYL-ACP = ACP + Protein-N-6-octanoyl-lysines
